# CGRRF1
Organism: Homo sapiens
Identifier: Q99675
Protein name: Cell growth regulator with RING finger domain protein 1

Regulation collected from pathway and interaction resources:
- BIRC6+RPS27A complex activates CGRRF1 [SIGNOR; PMID 34199813]
- BIRC6+UBA52 complex activates CGRRF1 [SIGNOR; PMID 34199813]
- BIRC6+UBB complex activates CGRRF1 [SIGNOR; PMID 34199813]
- BIRC6+UBC complex activates CGRRF1 [SIGNOR; PMID 34199813]
- RPS27A+UBE2A complex activates CGRRF1 [SIGNOR; PMID 34199813]
- RPS27A+UBE2B complex activates CGRRF1 [SIGNOR; PMID 34199813]
- RPS27A+UBE2C complex activates CGRRF1 [SIGNOR; PMID 34199813]
- RPS27A+UBE2D1 complex activates CGRRF1 [SIGNOR; PMID 34199813]
- RPS27A+UBE2D2 complex activates CGRRF1 [SIGNOR; PMID 34199813]
- RPS27A+UBE2D3 complex activates CGRRF1 [SIGNOR; PMID 34199813]
- RPS27A+UBE2D4 complex activates CGRRF1 [SIGNOR; PMID 34199813]
- RPS27A+UBE2E1 complex activates CGRRF1 [SIGNOR; PMID 34199813]
- RPS27A+UBE2E2 complex activates CGRRF1 [SIGNOR; PMID 34199813]
- RPS27A+UBE2E3 complex activates CGRRF1 [SIGNOR; PMID 34199813]
- RPS27A+UBE2G1 complex activates CGRRF1 [SIGNOR; PMID 34199813]
- RPS27A+UBE2G2 complex activates CGRRF1 [SIGNOR; PMID 34199813]
- RPS27A+UBE2H complex activates CGRRF1 [SIGNOR; PMID 34199813]
- RPS27A+UBE2I complex activates CGRRF1 [SIGNOR; PMID 34199813]
- RPS27A+UBE2J1 complex activates CGRRF1 [SIGNOR; PMID 34199813]
- RPS27A+UBE2J2 complex activates CGRRF1 [SIGNOR; PMID 34199813]
- RPS27A+UBE2K complex activates CGRRF1 [SIGNOR; PMID 34199813]
- RPS27A+UBE2L3 complex activates CGRRF1 [SIGNOR; PMID 34199813]
- RPS27A+UBE2L5 complex activates CGRRF1 [SIGNOR; PMID 34199813]
- RPS27A+UBE2L6 complex activates CGRRF1 [SIGNOR; PMID 34199813]
- RPS27A+UBE2M complex activates CGRRF1 [SIGNOR; PMID 34199813]
- RPS27A+UBE2N complex activates CGRRF1 [SIGNOR; PMID 34199813]
- RPS27A+UBE2NL complex activates CGRRF1 [SIGNOR; PMID 34199813]
- RPS27A+UBE2Q1 complex activates CGRRF1 [SIGNOR; PMID 34199813]
- RPS27A+UBE2Q2 complex activates CGRRF1 [SIGNOR; PMID 34199813]
- RPS27A+UBE2R2 complex activates CGRRF1 [SIGNOR; PMID 34199813]
- RPS27A+UBE2S complex activates CGRRF1 [SIGNOR; PMID 34199813]
- RPS27A+UBE2T complex activates CGRRF1 [SIGNOR; PMID 34199813]
- RPS27A+UBE2U complex activates CGRRF1 [SIGNOR; PMID 34199813]
- RPS27A+UBE2V1 complex activates CGRRF1 [SIGNOR; PMID 34199813]
- RPS27A+UBE2V2 complex activates CGRRF1 [SIGNOR; PMID 34199813]
- RPS27A+UBE2W complex activates CGRRF1 [SIGNOR; PMID 34199813]
- RPS27A+UBE2Z complex activates CGRRF1 [SIGNOR; PMID 34199813]
- UBA52+UBE2A complex activates CGRRF1 [SIGNOR; PMID 34199813]
- UBA52+UBE2B complex activates CGRRF1 [SIGNOR; PMID 34199813]
- UBA52+UBE2C complex activates CGRRF1 [SIGNOR; PMID 34199813]
- UBA52+UBE2D1 complex activates CGRRF1 [SIGNOR; PMID 34199813]
- UBA52+UBE2D2 complex activates CGRRF1 [SIGNOR; PMID 34199813]
- UBA52+UBE2D3 complex activates CGRRF1 [SIGNOR; PMID 34199813]
- UBA52+UBE2D4 complex activates CGRRF1 [SIGNOR; PMID 34199813]
- UBA52+UBE2E1 complex activates CGRRF1 [SIGNOR; PMID 34199813]
- UBA52+UBE2E2 complex activates CGRRF1 [SIGNOR; PMID 34199813]
- UBA52+UBE2E3 complex activates CGRRF1 [SIGNOR; PMID 34199813]
- UBA52+UBE2G1 complex activates CGRRF1 [SIGNOR; PMID 34199813]
- UBA52+UBE2G2 complex activates CGRRF1 [SIGNOR; PMID 34199813]
- UBA52+UBE2H complex activates CGRRF1 [SIGNOR; PMID 34199813]
- UBA52+UBE2I complex activates CGRRF1 [SIGNOR; PMID 34199813]
- UBA52+UBE2J1 complex activates CGRRF1 [SIGNOR; PMID 34199813]
- UBA52+UBE2J2 complex activates CGRRF1 [SIGNOR; PMID 34199813]
- UBA52+UBE2K complex activates CGRRF1 [SIGNOR; PMID 34199813]
- UBA52+UBE2L3 complex activates CGRRF1 [SIGNOR; PMID 34199813]
- UBA52+UBE2L5 complex activates CGRRF1 [SIGNOR; PMID 34199813]
- UBA52+UBE2L6 complex activates CGRRF1 [SIGNOR; PMID 34199813]
- UBA52+UBE2M complex activates CGRRF1 [SIGNOR; PMID 34199813]
- UBA52+UBE2N complex activates CGRRF1 [SIGNOR; PMID 34199813]
- UBA52+UBE2NL complex activates CGRRF1 [SIGNOR; PMID 34199813]
- UBA52+UBE2Q1 complex activates CGRRF1 [SIGNOR; PMID 34199813]
- UBA52+UBE2Q2 complex activates CGRRF1 [SIGNOR; PMID 34199813]
- UBA52+UBE2R2 complex activates CGRRF1 [SIGNOR; PMID 34199813]
- UBA52+UBE2S complex activates CGRRF1 [SIGNOR; PMID 34199813]
- UBA52+UBE2T complex activates CGRRF1 [SIGNOR; PMID 34199813]
- UBA52+UBE2U complex activates CGRRF1 [SIGNOR; PMID 34199813]
- UBA52+UBE2V1 complex activates CGRRF1 [SIGNOR; PMID 34199813]
- UBA52+UBE2V2 complex activates CGRRF1 [SIGNOR; PMID 34199813]
- UBA52+UBE2W complex activates CGRRF1 [SIGNOR; PMID 34199813]
- UBA52+UBE2Z complex activates CGRRF1 [SIGNOR; PMID 34199813]
- UBB+UBE2A complex activates CGRRF1 [SIGNOR; PMID 34199813]
- UBB+UBE2B complex activates CGRRF1 [SIGNOR; PMID 34199813]
- UBB+UBE2C complex activates CGRRF1 [SIGNOR; PMID 34199813]
- UBB+UBE2D1 complex activates CGRRF1 [SIGNOR; PMID 34199813]
- UBB+UBE2D2 complex activates CGRRF1 [SIGNOR; PMID 34199813]
- UBB+UBE2D3 complex activates CGRRF1 [SIGNOR; PMID 34199813]
- UBB+UBE2D4 complex activates CGRRF1 [SIGNOR; PMID 34199813]
- UBB+UBE2E1 complex activates CGRRF1 [SIGNOR; PMID 34199813]
- UBB+UBE2E2 complex activates CGRRF1 [SIGNOR; PMID 34199813]
- UBB+UBE2E3 complex activates CGRRF1 [SIGNOR; PMID 34199813]
- UBB+UBE2G1 complex activates CGRRF1 [SIGNOR; PMID 34199813]
- UBB+UBE2G2 complex activates CGRRF1 [SIGNOR; PMID 34199813]
- UBB+UBE2H complex activates CGRRF1 [SIGNOR; PMID 34199813]
- UBB+UBE2I complex activates CGRRF1 [SIGNOR; PMID 34199813]
- UBB+UBE2J1 complex activates CGRRF1 [SIGNOR; PMID 34199813]
- UBB+UBE2J2 complex activates CGRRF1 [SIGNOR; PMID 34199813]
- UBB+UBE2K complex activates CGRRF1 [SIGNOR; PMID 34199813]
- UBB+UBE2L3 complex activates CGRRF1 [SIGNOR; PMID 34199813]
- UBB+UBE2L5 complex activates CGRRF1 [SIGNOR; PMID 34199813]
- UBB+UBE2L6 complex activates CGRRF1 [SIGNOR; PMID 34199813]
- UBB+UBE2M complex activates CGRRF1 [SIGNOR; PMID 34199813]
- UBB+UBE2N complex activates CGRRF1 [SIGNOR; PMID 34199813]
- UBB+UBE2NL complex activates CGRRF1 [SIGNOR; PMID 34199813]
- UBB+UBE2Q1 complex activates CGRRF1 [SIGNOR; PMID 34199813]
- UBB+UBE2Q2 complex activates CGRRF1 [SIGNOR; PMID 34199813]
- UBB+UBE2R2 complex activates CGRRF1 [SIGNOR; PMID 34199813]
- UBB+UBE2S complex activates CGRRF1 [SIGNOR; PMID 34199813]
- UBB+UBE2T complex activates CGRRF1 [SIGNOR; PMID 34199813]
- UBB+UBE2U complex activates CGRRF1 [SIGNOR; PMID 34199813]
- UBB+UBE2V1 complex activates CGRRF1 [SIGNOR; PMID 34199813]
- UBB+UBE2V2 complex activates CGRRF1 [SIGNOR; PMID 34199813]
- UBB+UBE2W complex activates CGRRF1 [SIGNOR; PMID 34199813]
- UBB+UBE2Z complex activates CGRRF1 [SIGNOR; PMID 34199813]
- UBC+UBE2A complex activates CGRRF1 [SIGNOR; PMID 34199813]
- UBC+UBE2B complex activates CGRRF1 [SIGNOR; PMID 34199813]
- UBC+UBE2C complex activates CGRRF1 [SIGNOR; PMID 34199813]
- UBC+UBE2D1 complex activates CGRRF1 [SIGNOR; PMID 34199813]
- UBC+UBE2D2 complex activates CGRRF1 [SIGNOR; PMID 34199813]
- UBC+UBE2D3 complex activates CGRRF1 [SIGNOR; PMID 34199813]
- UBC+UBE2D4 complex activates CGRRF1 [SIGNOR; PMID 34199813]
- UBC+UBE2E1 complex activates CGRRF1 [SIGNOR; PMID 34199813]
- UBC+UBE2E2 complex activates CGRRF1 [SIGNOR; PMID 34199813]
- UBC+UBE2E3 complex activates CGRRF1 [SIGNOR; PMID 34199813]
- UBC+UBE2G1 complex activates CGRRF1 [SIGNOR; PMID 34199813]
- UBC+UBE2G2 complex activates CGRRF1 [SIGNOR; PMID 34199813]
- UBC+UBE2H complex activates CGRRF1 [SIGNOR; PMID 34199813]
- UBC+UBE2I complex activates CGRRF1 [SIGNOR; PMID 34199813]
- UBC+UBE2J1 complex activates CGRRF1 [SIGNOR; PMID 34199813]
- UBC+UBE2J2 complex activates CGRRF1 [SIGNOR; PMID 34199813]
- UBC+UBE2K complex activates CGRRF1 [SIGNOR; PMID 34199813]
- UBC+UBE2L3 complex activates CGRRF1 [SIGNOR; PMID 34199813]
- UBC+UBE2L5 complex activates CGRRF1 [SIGNOR; PMID 34199813]
- UBC+UBE2L6 complex activates CGRRF1 [SIGNOR; PMID 34199813]
- UBC+UBE2M complex activates CGRRF1 [SIGNOR; PMID 34199813]
- UBC+UBE2N complex activates CGRRF1 [SIGNOR; PMID 34199813]
- UBC+UBE2NL complex activates CGRRF1 [SIGNOR; PMID 34199813]
- UBC+UBE2Q1 complex activates CGRRF1 [SIGNOR; PMID 34199813]
- UBC+UBE2Q2 complex activates CGRRF1 [SIGNOR; PMID 34199813]
- UBC+UBE2R2 complex activates CGRRF1 [SIGNOR; PMID 34199813]
- UBC+UBE2S complex activates CGRRF1 [SIGNOR; PMID 34199813]
- UBC+UBE2T complex activates CGRRF1 [SIGNOR; PMID 34199813]
- UBC+UBE2U complex activates CGRRF1 [SIGNOR; PMID 34199813]
- UBC+UBE2V1 complex activates CGRRF1 [SIGNOR; PMID 34199813]
- UBC+UBE2V2 complex activates CGRRF1 [SIGNOR; PMID 34199813]
- UBC+UBE2W complex activates CGRRF1 [SIGNOR; PMID 34199813]
- UBC+UBE2Z complex activates CGRRF1 [SIGNOR; PMID 34199813]

Intercellular roles and location: intracellular, transmembrane, transmembrane predicted